Glycolysis in Brucella abortus (strain S19)

Class: Carbohydrate degradation

Sub-pathway: D-glyceraldehyde 3-phosphate and glycerone phosphate from D-glucose
Step 2 of 4: Glucose-6-phosphate isomerase, gene pgi (BAbS19_I02860), UniProt B2S928, EC 5.3.1.9
  alpha-D-glucose 6-phosphate = beta-D-fructose 6-phosphate [RHEA:11816]
  Location: Cytoplasm
  Evidence for the pathway: by sequence model

Sub-pathway: pyruvate from D-glyceraldehyde 3-phosphate
Step 3 of 5: 2,3-bisphosphoglycerate-dependent phosphoglycerate mutase, gene gpmA (BAbS19_II09390), UniProt B2SC37, EC 5.4.2.11
  (2R)-2-phosphoglycerate = (2R)-3-phosphoglycerate [RHEA:15901]
  Evidence for the pathway: by sequence model
Step 4 of 5: Enolase, gene eno (BAbS19_I10730), UniProt B2S5Y3, EC 4.2.1.11
  (2R)-2-phosphoglycerate = phosphoenolpyruvate + H2O [RHEA:10164]
  Cofactors: Mg(2+)
  Location: Cytoplasm. Secreted. Cell surface
  Evidence for the pathway: by sequence model
